phenol palmitic acid ACP (cpd16014) in ModelSEED biochemistry

formula C34H57N2O9PRS, charge -1, mass 701.0

BiGG phdcaACP

Formed in:
- ACP + phenol palmitic coenzyme A <=> CoA + 2 H+ + phenol palmitic acid ACP (rxn10653)
- 16 NADPH + 16 H+ + 8 Malonyl-acyl-carrierprotein- + 4-hydroxybenzoyl ACP <=> 8 H2O + 16 NADP + 8 CO2 + 8 ACP + phenol palmitic acid ACP (rxn10718)
Consumed in:
- 10 NADPH + 14 H+ + 2 Malonyl-CoA + 2 D-methylmalonyl-CoA + phenol palmitic acid ACP <=> 5 H2O + 10 NADP + 4 CoA + 2 CO2 + phenolic phthiocerol precursor bound ACP (rxn10708)